MNXR193654: reaction in the MetaNetX namespace

Reaction: Pyrrolomycin G = Pyrrolomycin B
Not balanced or not checked.
Compounds:
- Pyrrolomycin G (MNXM1132715; chebi:210960), C11H6Cl4N2O4, charge 0, SMILES O=[N+]([O-])C1=C([C@@H](O)C2=CC(Cl)=CC(Cl)=C2O)NC(Cl)=C1Cl
- Pyrrolomycin B (MNXM1132718; chebi:220052), C11H6Cl4N2O3, charge 0, SMILES O=[N+]([O-])C1=C(CC2=CC(Cl)=CC(Cl)=C2O)NC(Cl)=C1Cl

The same reaction in each source database:
- MetaCyc RXN-22094: pyrrolomycin G => pyrrolomycin B
